sep00030 in Staphylococcus epidermidis ATCC 12228
Subsystem of Genome-scale metabolic model of Staphylococcus epidermidis ATCC 12228 (BioModels MODEL2012220002), a genome-scale metabolic model of Staphylococcus epidermidis ATCC 12228. It holds 19 reactions and 17 genes.

reaction | equation | compartment | EC | gene rule | PMID
Deoxyribokinase | ATP + Deoxyribose → 2-Deoxy-D-ribose 5-phosphate + ADP + H+ | cytosol | 2.7.1.15 | NP_765641.1 | -
Deoxyribose-phosphate aldolase | 2-Deoxy-D-ribose 5-phosphate → Acetaldehyde + Glyceraldehyde 3-phosphate | cytosol | 4.1.2.4 | NP_765291.1 | -
Fructose-bisphosphate aldolase | D-Fructose 1,6-bisphosphate ⇌ Dihydroxyacetone phosphate + Glyceraldehyde 3-phosphate | cytosol | 4.1.2.13 | NP_765278.1 or NP_765711.1 | -
Transaldolase | Glyceraldehyde 3-phosphate + Sedoheptulose 7-phosphate ⇌ D-Erythrose 4-phosphate + D-Fructose 6-phosphate | cytosol | 2.2.1.2 | NP_765004.1 | -
Transketolase | D-Erythrose 4-phosphate + D-Xylulose 5-phosphate ⇌ D-Fructose 6-phosphate + Glyceraldehyde 3-phosphate | cytosol | 2.2.1.1 | NP_764580.1 | -
Glucose-6-phosphate isomerase | D-Glucose 6-phosphate ⇌ D-Fructose 6-phosphate | cytosol | 5.3.1.9 | NP_764213.1 | -
Transketolase | Alpha-D-Ribose 5-phosphate + D-Xylulose 5-phosphate ⇌ Glyceraldehyde 3-phosphate + Sedoheptulose 7-phosphate | cytosol | 2.2.1.1 | NP_764580.1 | -
Phosphopentomutase 2 (deoxyribose) | 2-Deoxy-D-ribose 1-phosphate ⇌ 2-Deoxy-D-ribose 5-phosphate | cytosol | 5.4.2.7 | NP_765289.1 | -
Fructose-bisphosphatase | D-Fructose 1,6-bisphosphate + H2O → D-Fructose 6-phosphate + Phosphate | cytosol | 3.1.3.11 | NP_765618.1 | -
Glucose 6-phosphate dehydrogenase | D-Glucose 6-phosphate + NADP+ ⇌ 6-phospho-D-glucono-1,5-lactone + H+ + NADPH | cytosol | 1.1.1.363, 1.1.1.49 | NP_764743.1 | -
6-phosphogluconolactonase | 6-phospho-D-glucono-1,5-lactone + H2O → 6-Phospho-D-gluconate + H+ | cytosol | 3.1.1.31 | NP_765159.1 | -
Phosphogluconate dehydrogenase | 6-Phospho-D-gluconate + NADP+ → CO2 + NADPH + D-Ribulose 5-phosphate | cytosol | 1.1.1.351, 1.1.1.44 | NP_764747.1 | -
Ribulose 5-phosphate 3-epimerase | D-Ribulose 5-phosphate ⇌ D-Xylulose 5-phosphate | cytosol | 5.1.3.1 | NP_764452.1 | -
Ribose-5-phosphate isomerase | Alpha-D-Ribose 5-phosphate ⇌ D-Ribulose 5-phosphate | cytosol | 5.3.1.6 | NP_765466.1 | -
Gluconokinase | ATP + D-Gluconate → 6-Phospho-D-gluconate + ADP + H+ | cytosol | 2.7.1.12 | NP_765600.1 | -
Phosphomannomutase | D-Mannose 1-phosphate ⇌ D-Mannose 6-phosphate | cytosol | 5.4.2.8 | NP_765597.1 | -
Phosphopentomutase | Alpha-D-Ribose 1-phosphate ⇌ Alpha-D-Ribose 5-phosphate | cytosol | 5.4.2.-, 5.4.2.2, 5.4.2.7 | NP_765289.1 | -
Phosphoribosylpyrophosphate synthetase | ATP + Alpha-D-Ribose 5-phosphate ⇌ AMP + H+ + 5-Phospho-alpha-D-ribose 1-diphosphate | cytosol | 2.7.6.1 | NP_765838.1 | -
Ribokinase | ATP + D-Ribose → ADP + H+ + Alpha-D-Ribose 5-phosphate | cytosol | 2.7.1.15 | NP_765641.1 | -